SynGO synapse annotation of Psd
GO-CAM causal activity model. Organism: Rattus norvegicus.
Rationale: EFA6A protects mature dendritic spines from tetrodotoxin (inactivity)-induced destabilization in cultured hippocampal neurons. 21/2/2018 PIm Fig.3: "EFA6A promotes spine formation through ARF6 activation" - " Consistently, EFA6A E242K caused an increase in the length of dendritic protrusions and decreases in protrusion width and PSD-95 localization in spines (Fig. 3E-J). These results suggest that EFA6A promotes spine formation in an ARF6-dependent manner." [Fig.4: "The C-terminal (PH+C) region of EFA6A leads to an increase in spine density" - This is caused by an increase in formation of filopodia and is shown to be independent of ARF6.] Fig.4 is not in support of 'maturation' or 'maintenance' annotations Fig.5: "Knockdown of EFA6A and ARF6 by siRNA results in a decrease in spine formation" - Knockdown of ARF6 in cultured neurons (DIV 13-16) led to a decrease in spine density, with a concomitant increase in filopodia density (Fig. 5A-D), probably because of a reduced filopodia-to-spine conversion...Knockdown of EFA6A also resulted in similar changes, although to a lesser extent in some parameters, compared with ARF6 knockdown (Fig. 5A-J)." [Fig.6: "ARF6 is required for the conversion of filopodia to spines and stabilization of early spines" - " ARF6 knockdown markedly decreased the percentage of filopodia converted to spines (Fig. 6D), indicating that ARF6 is required for filopodia-to-spine conversion. When spines were monitored, ARF6 knockdown increased the percentage of spines disappeared but did not affect that converted to filopodia (Fig. 6E), indicating that ARF6 is required for the stabilization of early spines, in addition to filopodia-to-spine conversion. "] This figure does not relate to EFA6A Fig.8: "ARF6 and EFA6A protect mature spines from destabilization." - "neurons expressing ARF6 T157A or EFA6A (DIV 17-20) were resistant to TTX-induced elongation of spines, with complete protection seen in ARF6 T157A (Fig. 8A-F). These results suggest that ARF6 and EFA6A may be involved in the stabilization of mature spines at the later stages." Note: EFA6A is shown to act via ARF6. ARF6 and EFA6A are shown to: "In support of this, overexpression of an active form of ARF6 (T157A) promotes spine formation even at an early stage (DIV 11), whereas siRNA knockdown of ARF6 suppresses it. Critically, our live imaging results demonstrate that ARF6 is required for the conversion of filopodia to spines and stabilization of early spines. Active ARF6 (T157A) also causes a decrease in protrusion length and increases in protrusion width and spine localization of PSD-95, all of which may reflect a morphological maturation accompanying filopodia-to-spine conversion. Conversely, siRNA knockdown of ARF6 results in increased protrusion length and decreased protrusion width and spine localization of PSD-95. Last, ARF6 protects mature spines from TTX-induced destabilization." - Together, these data point to a role in formation and maintenance of PSD's. Experimental description: Materials and Methods Hippocampal neuron culture, transfection, and immunocytochemistry. Cultured hippocampal neurons were prepared from embryonic day 18 rat brain. Expression and small interfering RNA constructs. Full-length EFA6A (rat and human), ARF1, ARF3, and ARF5 (human), and ARF6 (rat) were amplified by PCR from human and rat brain cDNAs. "The following RNA interference sequences were used: 5'-ATTGGTGGCTGGCGAGTAT-3' of rat EFA6A mRNA (GenBank accession number NM_134370)"
Gene products: Psd

Annotated activities:
1. activity of Psd [RNAi, cell-based assay, confocal microscopy, over expression analysis: PMID 16672654]
   part of: maintenance of postsynaptic density structure (occurs in glutamatergic synapse (part of hippocampal formation)) [PMID 16672654]